# (GlcNAc)5 (Man)3 (Asn)1
KEGG glycan G13030

Properties
* Mass: 1502.4 (Asn)
* Composition: (GlcNAc)5 (Man)3 (Asn)1

Cross-references
* GlyTouCan: G88380UG
* JCGGDB: JCGG-STR016148
